Alpha-amylase 1B (gene AMY1B, UniProt P0DTE7, HMDBP14642)

Organism: Homo sapiens
EC: 3.2.1.1
Specific function: Calcium-binding enzyme that initiates starch digestion in the oral cavity (PubMed:12527308). Catalyzes the hydrolysis of internal (1->4)-alpha-D-glucosidic bonds, yielding a mixture of maltose, isomaltose, small amounts of glucose as well as small linear and branched oligosaccharides called dextrins (PubMed:12527308).
Domains: Alpha-amylase (PF00128), Alpha-amylase_C; (PF02806)

Pathways:
Carbohydrate digestion and absorption (map04973); Pancreatic secretion (map04972); Salivary secretion (map04970); Starch and sucrose metabolism (map00500)

Gene Ontology:
Biological process: oligosaccharide metabolic process
Cellular component: extracellular space; extracellular vesicular exosome
Molecular function: calcium ion binding; alpha-amylase activity (releasing maltohexaose); alpha-amylase activity; chloride ion binding

References:
PMID 16710414, PMID 16740002, PMID 1710976, PMID 15299664, PMID 12527308